Malonyl-CoA biosynthesis in Yersinia pestis bv. Antiqua (strain Nepal516)

Class: Lipid metabolism

Sub-pathway: malonyl-CoA from acetyl-CoA
Step 1 of 1: Acetyl-coenzyme A carboxylase carboxyl transferase subunit alpha, gene accA (YPN_2940), UniProt Q1CFG3, EC 2.1.3.15
  N(6)-carboxybiotinyl-L-lysyl-[protein] + acetyl-CoA = N(6)-biotinyl-L-lysyl-[protein] + malonyl-CoA [RHEA:54728]
  Location: Cytoplasm
  Evidence for the pathway: by sequence model
Step 1 of 1: Acetyl-coenzyme A carboxylase carboxyl transferase subunit beta, gene accD (YPN_2179), UniProt Q1CHM2, EC 2.1.3.15
  N(6)-carboxybiotinyl-L-lysyl-[protein] + acetyl-CoA = N(6)-biotinyl-L-lysyl-[protein] + malonyl-CoA [RHEA:54728]
  Cofactors: Zn(2+)
  Location: Cytoplasm
  Function: Component of the acetyl coenzyme A carboxylase (ACC) complex. Biotin carboxylase (BC) catalyzes the carboxylation of biotin on its carrier protein (BCCP) and then the CO(2) group is transferred by the transcarboxylase to acetyl-CoA to form malonyl-CoA.
  Evidence for the pathway: by sequence model
